# Flavodic acid
KEGG drug group DG03028

## Members
  D07959  Flavodic acid (INN)
  D07960  Flavodic acid disodium salt
